Drug: Testolactone (USP/INN)
KEGG drug D00153
Also called: Teslac (TN)

Properties
Formula: C19H24O3
Exact mass: 300.1725
Mol weight: 300.39

Efficacy
Antineoplastic

Targets
CYP19A1 (ARO)

Pathways of the targets
Steroid hormone biosynthesis (hsa00140)

Class
Antineoplastic
DG01596  Aromatase inhibitor

Classification
Drug groups > Antineoplastic > DG01596  Aromatase inhibitor
Target-based classification of drugs > Enzymes > Oxidoreductases (EC1) > Cytochrome P450 > CYP19A1 (ARO)

Comment
Same as: C02197

Cross-references
CAS: 968-93-4
PubChem: 7847221
ChEBI: 9460
LigandBox: D00153
NIKKAJI: J7.201J
